RING1 (Homo sapiens): relations recorded in Comparative Toxicogenomics Database

RING1 is affected by (+)-catechin [PMID 24763279]; FR900359 [PMID 37730182]; N(alpha)-methyl-L-tryptophan [PMID 31054353]; Selenium [PMID 19244175]; aristolochic acid A [PMID 33212167]; benzo[a]pyrene [PMID 27901495]; bisphenol A [PMID 31601247]; cadmium atom [PMID 24376830]; caffeine [PMID 35688186]; cobalt dichloride [PMID 19376846]; diazinon [PMID 22964155]; disodium selenite [PMID 18175754]; doxorubicin [PMID 29803840]; fulvestrant [PMID 31601247]; ivermectin [PMID 32959892]; methyl methanesulfonate [PMID 23649840]; methylmercury chloride [PMID 28001369]; quercetin [PMID 35688186]; venlafaxine hydrochloride [PMID 16341940].